Text mining of the figure suggests these Homo sapiens genes: ANGPT1, ANGPT2, ANGPT4, AREG, BDNF, CSF1, EFNA1, EFNA2, EFNA3, EFNA4, EFNA5, EGF, EREG, FGF1, FGF10, FGF16, FGF17, FGF18, FGF19, FGF2, FGF20, FGF21, FGF22, FGF23, FGF3, FGF4, FGF5, FGF6, FGF7, FGF8, FGF9, FLT3LG, HGF, IGF1, IGF2, INS, KITLG, NGF, NTF3, NTF4, PDGFA, PDGFB, PDGFC, PDGFD, PGF, TGFA, VEGFA, VEGFB, VEGFC, VEGFD, MTG1, KRAS, HRAS, NRAS, NF1, ATP8A2, PIK3CA, PIK3CB, PIK3CD, PIK3CG, PIK3R3, PIK3R4, PIK3R5, PIK3R6, PIK3R1, PIK3R2, ZHX2, ARAF, BRAF, RAF1, AKT1, AKT2, AKT3, MAP2K7, MAP2K1, MAP2K2, MTOR, EPHB2, MAPK1, MAPK3

Caption: Representative image illustrating the molecular pathogenesis of NF1. NF1 codes for neurofibromin, which is a crucial Ras-GTPase-activating protein. Loss of NF1 expression leads to Ras hyperactivation, which causes the subsequent activation of the Raf/MEK/ERK and the AKT/mTOR pathways. NF1 plays a role also in modulating the ATP-cAMP signalling pathway. The convergence of these pathway activations ultimately leads to aberrant cell growth and uncontrolled proliferation
Paper: Insights into Novel Choroidal and Retinal Clinical Signs in Neurofibromatosis Type 1. Fabiana Mallone, et al. Int J Mol Sci. 2023 Sep;24(17). PMC10488231, F2
Pathway figure: Representative image illustrating the molecular pathogenesis of NF1
